A KEGG ortholog group

Functional classification
* KEGG Orthology (KO) > Brite Hierarchies > Viral protein families > Viral proteins
* Enzymes > 3. Hydrolases > 3.1  Acting on ester bonds > 3.1.1  Carboxylic-ester hydrolases > 3.1.1.53  sialate O-acetylesterase
* Viral proteins > +ssRNA viruses > Torovirus

This ortholog is Torovirus hemagglutinin-esterase.
KEGG ortholog K26504
Symbol: HE
EC: 3.1.1.53

Cross-references
* GO: 0001681

References
* Duckmanton LM et al. Bovine torovirus: sequencing of the structural genes and expression of the nucleocapsid protein of Breda virus. Virus Res 58:83-96 (1998) PMID:9879765
* Langereis MA et al. Structural basis for ligand and substrate recognition by torovirus hemagglutinin esterases. Proc Natl Acad Sci U S A 106:15897-902 (2009) doi:10.1073/pnas.0904266106
